Operon: mdtUJI
Species: Escherichia coli K-12 MG1655
Database: RegulonDB 14.5
Location: 1672820-1673709, reverse strand
Promoter sequences: the transcription start is the capital letter

Genes in order:
1. mdtU (b4777): protein MdtU
2. mdtJ (b1600): multidrug/spermidine efflux pump membrane subunit MdtJ
3. mdtI (b1599): multidrug/spermidine efflux pump membrane subunit MdtI

Transcription units:
- mdtU, mdtJ, mdtI, from promoter mdtJp (sigma70), start -70 from mdtU, sequence cgctcaggtaaagaagtgaaaatattttgagttaattcttaagctatgatacaaatcaggCgtgttcaactaccgaggaca; repressed by H-NS, AcrR-3,6-diaminoacridine. Weak evidence.
